URA2 (SGD:S000003666)
Organism: Saccharomyces cerevisiae S288C
Type: Gene Ontology causal activity model

Annotated activities:
- URA2 has aspartate carbamoyltransferase activity; occurs in Golgi membrane; occurs in endoplasmic reticulum membrane; occurs in mitochondrion; occurs in nuclear membrane; occurs in plasma membrane [PMID 9332010]
- URA2 has aspartate carbamoyltransferase activity [PMID 10446140, PMID 4550660]
- URA2 has carbamoyl-phosphate synthase (glutamine-hydrolyzing) activity [PMID 5776390]
- URA2 acts in 'de novo' pyrimidine nucleobase biosynthetic process [PMID 181668, PMID 4550660]
- URA2 acts in pyrimidine nucleoside biosynthetic process [PMID 5651325]
- URA2 acts in negative regulation of pyrimidine nucleobase metabolic process [PMID 5651325]
Other statements:
- URA2 (located in cytoplasm) [PMID 11015727]
- URA2 (located in membrane) [PMID 11921093]
- URA2 (located in mitochondrion) [PMID 14576278]
- URA2 (located in mitochondrion) [PMID 16823961]